parvalbumin alpha
KEGG ortholog K23926
Symbol: PVALB

Functional classification:
  KEGG Orthology (KO) > Brite Hierarchies > Protein families: signaling and cellular processes > Domain-containing proteins not elsewhere classified
  Domain-containing proteins not elsewhere classified > EF-hand domain-containing proteins > Other EF-hand domain-containing proteins

Genes in model organisms:
  Homo sapiens (human): PVALB
  Mus musculus (house mouse): Pvalb
  Rattus norvegicus (rat): Pvalb
  Danio rerio (zebrafish): pvalb3, pvalb5, pvalb4, pvalb9, pvalb1, pvalb6, pvalb7, pvalb2

References:
  Berchtold MW. Parvalbumin genes from human and rat are identical in intron/exon organization and contain highly homologous regulatory elements and coding sequences. J Mol Biol 210:417-27 (1989) PMID:2614829
